Organism: Xylella fastidiosa (strain M23)

Member: Phospho-N-acetylmuramoyl-pentapeptide-transferase, gene mraY (XfasM23_1971), UniProt B2I9B5, EC 2.7.8.13
  UDP-N-acetyl-alpha-D-muramoyl-L-alanyl-gamma-D-glutamyl-meso-2,6-diaminopimeloyl-D-alanyl-D-alanine + di-trans,octa-cis-undecaprenyl phosphate = di-trans,octa-cis-undecaprenyl diphospho-N-acetyl-alpha-D-muramoyl-L-alanyl-D-glutamyl-meso-2,6-diaminopimeloyl-D-alanyl-D-alanine + UMP [RHEA:28386]
  Cofactors: Mg(2+)
  Location: Cell inner membrane; Multi-pass membrane protein
  Evidence for the pathway: by sequence model
Member: Biosynthetic peptidoglycan transglycosylase, gene mtgA (XfasM23_1147), UniProt B2I5D0, EC 2.4.99.28
  [GlcNAc-(1->4)-Mur2Ac(oyl-L-Ala-gamma-D-Glu-L-Lys-D-Ala-D-Ala)](n)-di-trans,octa-cis-undecaprenyl diphosphate + beta-D-GlcNAc-(1->4)-Mur2Ac(oyl-L-Ala-gamma-D-Glu-L-Lys-D-Ala-D-Ala)-di-trans,octa-cis-undecaprenyl diphosphate = [GlcNAc-(1->4)-Mur2Ac(oyl-L-Ala-gamma-D-Glu-L-Lys-D-Ala-D-Ala)](n+1)-di-trans,octa-cis-undecaprenyl diphosphate + di-trans,octa-cis-undecaprenyl diphosphate + H(+) [RHEA:23708]
  Location: Cell inner membrane; Single-pass membrane protein
  Evidence for the pathway: by sequence model
Member: UDP-N-acetylglucosamine 1-carboxyvinyltransferase, gene murA (XfasM23_0677), UniProt B2I9M4, EC 2.5.1.7
  phosphoenolpyruvate + UDP-N-acetyl-alpha-D-glucosamine = UDP-N-acetyl-3-O-(1-carboxyvinyl)-alpha-D-glucosamine + phosphate [RHEA:18681]
  Location: Cytoplasm
  Evidence for the pathway: by sequence model
Member: UDP-N-acetylenolpyruvoylglucosamine reductase, gene murB (XfasM23_2059), UniProt B2I9T6, EC 1.3.1.98
  UDP-N-acetyl-alpha-D-muramate + NADP(+) = UDP-N-acetyl-3-O-(1-carboxyvinyl)-alpha-D-glucosamine + NADPH + H(+) [RHEA:12248]
  Cofactors: FAD
  Location: Cytoplasm
  Function: Cell wall formation.
  Evidence for the pathway: by sequence model
Member: UDP-N-acetylmuramate--L-alanine ligase, gene murC (XfasM23_1968), UniProt B2I9B2, EC 6.3.2.8
  UDP-N-acetyl-alpha-D-muramate + L-alanine + ATP = UDP-N-acetyl-alpha-D-muramoyl-L-alanine + ADP + phosphate + H(+) [RHEA:23372]
  Location: Cytoplasm
  Function: Cell wall formation.
  Evidence for the pathway: by sequence model
Member: UDP-N-acetylglucosamine--N-acetylmuramyl-(pentapeptide) pyrophosphoryl-undecaprenol N-acetylglucosamine transferase, gene murG (XfasM23_1969), UniProt B2I9B3, EC 2.4.1.227
  di-trans,octa-cis-undecaprenyl diphospho-N-acetyl-alpha-D-muramoyl-L-alanyl-D-glutamyl-meso-2,6-diaminopimeloyl-D-alanyl-D-alanine + UDP-N-acetyl-alpha-D-glucosamine = di-trans,octa-cis-undecaprenyl diphospho-[N-acetyl-alpha-D-glucosaminyl-(1->4)]-N-acetyl-alpha-D-muramoyl-L-alanyl-D-glutamyl-meso-2,6-diaminopimeloyl-D-alanyl-D-alanine + UDP + H(+) [RHEA:31227]
  Location: Cell inner membrane; Peripheral membrane protein; Cytoplasmic side
  Function: Cell wall formation. Catalyzes the transfer of a GlcNAc subunit on undecaprenyl-pyrophosphoryl-MurNAc-pentapeptide (lipid intermediate I) to form undecaprenyl-pyrophosphoryl-MurNAc-(pentapeptide)GlcNAc (lipid intermediate II).
  Evidence for the pathway: by sequence model

Pathway: peptidoglycan biosynthesis (cell wall biogenesis) in Xylella fastidiosa (strain M23).
